Relations of Homo sapiens FAM99B in Comparative Toxicogenomics Database, through Pathway Commons

FAM99B is affected by propofol [PMID 35238236].